Receptor: HLA-B
Organism: Mus musculus

Ligands in cell-cell communication lists:
Csf1 (Macrophage colony-stimulating factor 1): listed by Yuzwa 2016